probable major facilitator superfamily (MFS) transporter probable MFS transporter (PA5370)

Organism: Pseudomonas aeruginosa PAO1
Location: Cytoplasmic Membrane
General function: transmembrane transport